EXOSC10: pathway-derived functional interactions
Reactome functional interaction network. Organism: Homo sapiens.

- EXOSC10 acts on [activation, catalysis] BMS1, DCAF13, DDX47, DDX49, DDX52, DHX37, EMG1, FBL, FCF1, HEATR1, IMP3, IMP4, KRR1, MPHOSPH10, NOC4L, NOL11, NOL6, NOP14, NOP56, NOP58, PDCD11, PWP2, RCL1, RPS14, RPS2, RPS6, RPS7, RPS9, RRP36, RRP7A, RRP9, SNU13, TBL3, UTP11, UTP14A, UTP15, UTP18, UTP20, UTP25, UTP3, UTP4, UTP6, WDR3, WDR36, WDR43, WDR46, WDR75.
- EXOSC10 acts on [activation, same complex, same reaction] C1D, MPHOSPH6.
- EXOSC10 acts on [activation, same complex] EXOSC1, EXOSC2, EXOSC3, EXOSC4, EXOSC6, EXOSC7, EXOSC8, EXOSC9.
- EXOSC10 acts on [activation] LAS1L, NOL9, PELP1, SENP3, TEX10, WDR18.
- EXOSC10 is functionally linked, without direction, to [same complex, same reaction, shared input] MTREX.
- EXOSC10 is functionally linked, without direction, to [same complex, same reaction] DIS3, EXOSC5.
- EXOSC10 is functionally linked, without direction, to [same complex, shared input] NCBP1, NCBP2, PABPN1, PAPOLG, RBM26, RBM27, RBM7, SRRT, YTHDC1, YTHDC2, ZC3H18, ZC3H3, ZC3H4, ZCCHC8, ZFC3H1.
- EXOSC10 is functionally linked, without direction, to [same complex] TENT4A, TENT4B, ZCCHC7.
- EXOSC10 is functionally linked, without direction, to [same reaction] BOP1, ERI1, ISG20L2, NOL12, RBM28, RRP1, XRN2.